Pathway figure: Cellular and Molecular Mechanisms Underlying Planar Cell Polarity Pathway Contributions to Cancer Malignancy
Paper: Cellular and Molecular Mechanisms Underlying Planar Cell Polarity Pathway Contributions to Cancer Malignancy. Kacey VanderVorst, et al. Semin Cell Dev Biol. 2018 Sep;81:78-87. PMC5934344, Figure 2
Automatic matches of the figure's words to Homo sapiens gene names (unchecked): WNT5A, DAAM1, RHOA

Caption: Nrdp1 negatively regulates Wnt/PCP signaling by promoting the Vangl-dependent K63-linked polyubiquitination of Dvl. Polyubiquitination inhibits Wnt/Fzd-mediated Dvl recruitment to the plasma membrane and concomitant activation, resulting in the suppression of downstream Wnt/PCP signaling.
